Candidate Homo sapiens genes, from OCR of the figure and alias matching: GCG, GLP1R, SST, INS

Caption: GLP-1 source, GLP-1R labeling and GLP-1R signaling in pancreatic islets. (A) Potential sources of GLP1 in the islets, as well as paracrine signaling pathways. Proglucagon products from α-cells that activate islet GLP-1Rs include glucagon and potentially GLP-1. The biological relevance of GLP-1 produced by α-cells remains an unresolved line of investigation. (B) GLP1R labelling is observed at the membrane in β-cells. Predominantly cytoplasmic labelling is nonspecific unless the GLP1R is agonist-bound in which case some surface and punctate intracellular staining is detected due to GLP1R internalization. (C) Major GLP1R signaling pathways reported in primary rodent and human beta cells or islets. It is well established that GLP-1R signals through cAMP pathways, including PKA and EPAC2. β-arrestin 1 has been proposed to regulate GLP-1R signaling; however, the mechanisms of this pathway remain unresolved. (D) Actions mediated by the GLP-1R in pancreatic islets. ADCY, adenylate cyclase, GLP1R, Glucagon-like peptide-1 receptor; PKA, protein kinase A; EPAC2, exchange protein directly activated by cAMP 2; INS, insulin SST, somatostatin.
Paper: Revisiting the Complexity of GLP-1 Action from Sites of Synthesis to Receptor Activation. Brent A McLean, et al. Endocr Rev. 2021 Apr;42(2):101-132. PMC7958144, F1
Pathway figure: Revisiting the Complexity of GLP-1 Action from Sites of Synthesis to Receptor Activation
